Pathway: 1,4-dihydroxy-2-naphthoate biosynthesis
Organism: Gloeothece citriformis (strain PCC 7424) (Cyanothece sp. (strain PCC 7424))

Class: Quinol/quinone metabolism

Sub-pathway: 1,4-dihydroxy-2-naphthoate from chorismate
Step 2 of 7: 2-succinyl-5-enolpyruvyl-6-hydroxy-3-cyclohexene-1-carboxylate synthase, gene menD (PCC7424_2817), UniProt B7K8M6, EC 2.2.1.9
  isochorismate + 2-oxoglutarate + H(+) = 5-enolpyruvoyl-6-hydroxy-2-succinyl-cyclohex-3-ene-1-carboxylate + CO2 [RHEA:25593]
  Cofactors: Mg(2+), Mn(2+), thiamine diphosphate
  Function: Catalyzes the thiamine diphosphate-dependent decarboxylation of 2-oxoglutarate and the subsequent addition of the resulting succinic semialdehyde-thiamine pyrophosphate anion to isochorismate to yield 2-succinyl-5-enolpyruvyl-6-hydroxy-3-cyclohexene-1-carboxylate (SEPHCHC).
  Evidence for the pathway: by sequence model
Step 7 of 7: 1,4-dihydroxy-2-naphthoyl-CoA hydrolase, gene PCC7424_0457, UniProt B7KDA3, EC 3.1.2.28
  1,4-dihydroxy-2-naphthoyl-CoA + H2O = 1,4-dihydroxy-2-naphthoate + CoA + H(+) [RHEA:26309]
  Evidence for the pathway: by sequence model
